Curated chemical-gene interactions, Comparative Toxicogenomics Database
Organism: Canis lupus familiaris

Interactions in context:
- [the compound co-treated with Succimer] inhibits the reaction [sodium arsenite results in decreased activity of GSR protein] (PMID 18163546)
- the compound inhibits the reaction [sodium arsenite results in decreased activity of GSR protein] (PMID 18163546)

Compound: monoisoamyl-2,3-dimercaptosuccinate (MeSH C091888)
